Organism: Fusarium heterosporum
Core enzymes: PKS-NRPS

Genes, in cluster order
- eqxS (AGO86662.1; 3948 aa, -): polyketide synthase-nonribosomal peptide synthetase EqxS
- eqx3 (AGO86663.1; 377 aa, +): Diels-Alderase Fsa2
- eqxC (AGO86659.1; 353 aa, +): trans-acting enoylreductase EqxC
- eqxD (AGO86665.1; 359 aa, +): methyltransferase EqxD
- eqxR (AGO86667.1; 469 aa, -): transcription factor EqxR
- eqxF (AGO86660.1; 696 aa, -): transcription factor EqxF
- eqxG (AGO86666.1; 481 aa, +): major facilitator superfamily transporter EqxG
- eqx9 (AGO86669.1; 274 aa, -): vWA domain-containing protein Eqx9
- eqxH (AGO86661.1; 513 aa, -): cytochrome P450 monooxygenase EqxH

References: PMID 23614392, doi:10.1021/cb400159f

The cluster makes equisetin (FunBGCs FBGC00056).